CEACAM5 (carcinoembryonic antigen-related cell adhesion molecule 5)
Signalling relations curated in SPIKE. Organism: Homo sapiens.

Interacts with: EWSR1 (IP) [PMID 16189514, 16713569]; HNRNPM (IP) [PMID 16189514]